Pathway figure: Innovative applications of multifunctional nanomaterials and combined therapies in bone tumor treatment
Paper: Multifunctional nanoplatforms deciphering immune resistance in bone tumors: cooperative delivery, immune reprogramming and microenvironment remodeling. Jiahang Li, et al. J Nanobiotechnology. 2026;24(NA). PMC13081377, F7

Caption: Innovative applications of multifunctional nanomaterials and combined therapies in bone tumor treatment. A. Schematic illustration: In Vitro and in Vivo Mechanism of Bone Tumor Inhibition by Selenium-Doped Bone Mineral Nanoparticles. Reproduced with permission [208]. Copyright from American Chemical Society, 2016. B. A schematic representation of a combined treatment strategy using nano-C60 and CaMKIIα inhibition for OS therapy. Reproduced with permission [211]. Copyright from Wiley-VCH GmbH, 2019. C. Summary of cell death mechanisms induced by Chemo-PDT. The nanoparticle is internalized by osteosarcoma cells through FA receptor-mediated endocytosis. Upon exposure to NIR light, the drug-loaded nanoparticle enhances intracellular ROS production and displays Chemo-PDT effects, leading to cell death. Concurrently, the release of MTH1 inhibitor TH287 from the nanoparticle boosts Chemo-PDT efficiency. At the molecular level, ROS triggers ER stress-induced apoptosis through the JNK/p53/p21 signaling pathway. Reproduced with permission [213]. Copyright from Elsevier Ltd, 2020. D. Synthesis of pDA/MTX@ZIF-8 and its Combined Tumor Therapy Approach. Reproduced with permission [214]. Copyright from Elsevier Ltd, 2022. E. Diagrammatic representation of the fabrication of AI-MPHA nanocomposites for effective synergistic ROS-activated NO-enhanced photothermal therapy. Reproduced with permission [217]. Copyright from Royal Society of Chemistry 2021. F. Depiction of the synthesis process of FeGA-DOX + AG and the intracellular mechanisms of FeGA-DOX + AG under CDT/PTT. Reproduced with permission [218]. Copyright from Frontiers Media SA, 2022. G. Diagrammatic representation of the fabrication mechanism of flexible nanomotors. Reproduced with permission [219]. Copyright from Elsevier Ltd, 2025. H. A schematic diagram depicting the creation of FeS2-based nanoparticles (pyrite-based NPs) and their function in NIR II-enhanced CDT synergistic therapy for osteosarcoma. The production process of FeS2@CP NPs and their therapeutic mechanism in treating osteosarcoma. Reproduced with permission[220]. Copyright from Springer Nature, 2024
